Transcription factor: FOXC2 (forkhead box C2)
Species: Homo sapiens
Database: CollecTRI
Content: signed transcription factor to target gene interactions collected from curated and text-mined resources

Activated targets (9):
- CTNNB1 (catenin beta 1): GEREDB; PMID 19540201
- CXCR4 (C-X-C motif chemokine receptor 4): ExTRI, GEREDB, NTNU curated; PMID 18187037, 20043076
- DES (desmin): GEREDB; PMID 17506979
- DLL4 (delta like canonical Notch ligand 4): ExTRI, GEREDB, NTNU curated; PMID 16678147, 18545664, 20238301, 20959466
- HAND1 (heart and neural crest derivatives expressed 1): ExTRI, GEREDB, TFactS; PMID 19170063
- HEY1 (hes related family bHLH transcription factor with YRPW motif 1): GEREDB; PMID 19244248
- HEY2 (hes related family bHLH transcription factor with YRPW motif 2): ExTRI, GEREDB, NTNU curated; PMID 18545664
- SERPINE1 (serpin family E member 1): ExTRI, NTNU curated; PMID 16456100
- TGFB1 (transforming growth factor beta 1): GEREDB; PMID 16456100

Targets with no sign in the literature, counted as activated by default (15):
- AKT1 (AKT serine/threonine kinase 1): ExTRI; PMID 11943768
- ANGPT2 (angiopoietin 2): GEREDB, TRRUST; PMID 18621714, 20213583
- CCL3L3 (C-C motif chemokine ligand 3 like 3): ExTRI; PMID 8474441
- CDH1 (cadherin 1): ExTRI; PMID 25025961
- CTNND1 (catenin delta 1): ExTRI; PMID 20460685
- DLL1 (delta like canonical Notch ligand 1): GEREDB; PMID 11562355
- FGF8 (fibroblast growth factor 8): ExTRI; PMID 19170063
- IL3 (interleukin 3): ExTRI; PMID 8474441
- INS (insulin): ExTRI; PMID 16456100
- ITGB1 (integrin subunit beta 1): ExTRI; PMID 21640215
- ITGB3 (integrin subunit beta 3): ExTRI, GEREDB; PMID 18579532, 19372730
- KDR (kinase insert domain receptor): ExTRI, NTNU curated; PMID 22167188
- MYOD1 (myogenic differentiation 1): ExTRI; PMID 17506979
- PAX1 (paired box 1): GEREDB; PMID 10364424
- PRKAR1A (protein kinase cAMP-dependent type I regulatory subunit alpha): ExTRI; PMID 11943768
